SLK subfamily
Class: enzyme

Members:
STE20 like kinase: SLK (STE20 like kinase)
serine/threonine kinase 10: STK10 (serine/threonine kinase 10)